Compound: (R,S)-Scoulerine
KEGG compound C12326
Also called: Scoulerine

Properties:
  Formula: C19H21NO4
  Exact mass: 327.1471
  Mol weight: 327.3743

Cross-references:
  CAS: 6451-72-5
  PubChem: 582716
  ChEBI: 31033
  NIKKAJI: J263.140G
